Organism: Salinibacter ruber (strain DSM 13855 / M31)

Sub-pathway: deamido-NAD(+) from nicotinate D-ribonucleotide
Step 1 of 1: Probable nicotinate-nucleotide adenylyltransferase, gene nadD (SRU_2072), UniProt Q2S0V3, EC 2.7.7.18
  nicotinate beta-D-ribonucleotide + ATP + H(+) = deamido-NAD(+) + diphosphate [RHEA:22860]
  Evidence for the pathway: by sequence model

Pathway: NAD(+) biosynthesis (cofactor biosynthesis) in Salinibacter ruber (strain DSM 13855 / M31).
